microRNA: hsa-miR-7976
Species: Homo sapiens
Database: miRTarBase
Content: experimentally tested microRNA to target interactions; genes are those of the organism named

Weak evidence from HITS-CLIP, PMID 19536157 (7):
- TRIM67 (tripartite motif containing 67)
- FAM107A (family with sequence similarity 107 member A)
- CTC1 (CST telomere replication complex component 1)
- PTGS1 (prostaglandin-endoperoxide synthase 1)
- APOL6 (apolipoprotein L6)
- NDUFV3 (NADH:ubiquinone oxidoreductase subunit V3)
- CAMKV (CaM kinase like vesicle associated)

Weak evidence from HITS-CLIP, PMID 23313552 (7):
- CBX2 (chromobox 2)
- CPEB4 (cytoplasmic polyadenylation element binding protein 4)
- CPS1 (carbamoyl-phosphate synthase 1)
- GDPD5 (glycerophosphodiester phosphodiesterase domain containing 5)
- OSCAR (osteoclast associated Ig-like receptor)
- PAK2 (p21 (RAC1) activated kinase 2)
- REL (REL proto-oncogene, NF-kB subunit)

Weak evidence from HITS-CLIP, PMID 23824327 (8):
- DAB2 (DAB adaptor protein 2)
- GK5 (glycerol kinase 5)
- RAB43 (RAB43, member RAS oncogene family)
- KRTAP5-9 (keratin associated protein 5-9)
- ZNF551 (zinc finger protein 551)
- ZNF285 (zinc finger protein 285)
- DDR2 (discoidin domain receptor tyrosine kinase 2)
- BIVM (basic, immunoglobulin-like variable motif containing)

Weak evidence from HITS-CLIP, PMID 27418678 (1):
NXPE3

Weak evidence from PAR-CLIP, PMID 20371350 (6):
ATXN1, LSM4, MTFR1L, RAB8A, IFRD2, LRRC58

Weak evidence from PAR-CLIP, PMID 21572407 (4):
COLEC10 KIF3B MARCHF9 SAE1

Weak evidence from PAR-CLIP, PMID 22012620 (2):
ZNF148, KY

Weak evidence from PAR-CLIP, PMID 22100165 (1):
ZNF25

Weak evidence from PAR-CLIP, PMID 22291592 (1):
SLC12A7

Weak evidence from PAR-CLIP, PMID 23446348 (10):
ANKRD33B, H2AC11, H4C8, MAP3K20, POLR3G, RAB4A, SPHAR, TLCD5, XKR7, ZNF354B

Weak evidence from PAR-CLIP, PMID 23592263 (7):
PEDS1, PEDS1-UBE2V1, UBE2V1, NUFIP2, HMOX1, SLFN12L, SACK1G

Weak evidence from PAR-CLIP, PMID 26701625 (5):
RTL10, LARP1, COX6C, CDK2, CDK16

Weak evidence from PAR-CLIP, PMID 27292025 (1):
- TMEM63C (transmembrane protein 63C)
